Cytochrome c oxidase subunit 6A, mitochondrial (COX13, YGL191W, UniProt P32799); also called Cytochrome c oxidase polypeptide VIa

Organism: Saccharomyces cerevisiae S288C
Location: Mitochondrion inner membrane
General function: Involved in cytochrome-c oxidase activity
Specific function: Not necessary for assembly of the enzyme complex but interacts with ATP and thereby modulates the enzyme activity

Gene Ontology:
Component: cell part; membrane; membrane part; mitochondrial membrane part; organelle membrane; organelle inner membrane; mitochondrial inner membrane; mitochondrial respiratory chain complex IV
Function: catalytic activity; oxidoreductase activity; heme-copper terminal oxidase activity; cytochrome-c oxidase activity

References:
PMID 8395517, PMID 9046087, PMID 9169869, PMID 17322287, PMID 1331058, PMID 7851399